EC 3.1.8.1: aryldialkylphosphatase (BRENDA) (part 1 of 28)
Reaction: An aryl dialkyl phosphate + H2O = dialkyl phosphate + an aryl alcohol
Class: Hydrolases > Acting on ester bonds > Phosphoric-triester hydrolases
Synonyms: A-esterase, aminopeptidase P, AMPP, aryldialkylphosphatase, arylesterase, aryltriphosphatase, bacterial phosphotriesterase, DFPase, diisopropyl fluorophosphatase, esterase B1, esterase E4, esterase, organophosphate, esterase, paraoxon, esterase, pirimiphos-methyloxon, HDL-associated esterase/lactonase paraoxonase 1, HDL-PON1, high activity paraoxonase, high-density lipoprotein-associated esterase/lactonase, HuPON1, inner membrane protein YiaH, low activity paraoxonase, methyl parathion hydrolase, More, Mph, OP hydrolase, OP-hydrolase, OPA anhydrase, OpdA, OPH, OPHC2, organophosphate hydrolase, organophosphorous hydrolase, organophosphorus acid anhydrase, organophosphorus hydrolase, organophosphorus pesticide hydrolase, paraoxon hydrolase, paraoxonase, paraoxonase 1, paraoxonase 1A, paraoxonase 3, paraoxonase-1, paraoxonase-2, paraoxonase1, parathion hydrolase, phosphotriesterase, phosphotriesterase-like lactonase, PHP, pirimiphos-methyloxon esterase, PO.ase, PON, PON 1, PON-1, PON-aryl, PON1, PON1A, PON2, PON3, POX, PTE, SACI2140, Saci_2140, SacPox, serum paraoxonase, SisLac, SisPox, Sso, SSO2522, SsoPox, type A paraoxonase, type B paraoxonase, VmoLac, Vmut2255, VmutPLL
BRENDA pathways: non-pathway related
KEGG pathways: Aminobenzoate degradation; Microbial metabolism in diverse environments
MetaCyc pathways: chlorpyrifos degradation; methyl parathion degradation; paraoxon degradation; parathion degradation

Protein:
- Ovis aries, Homo sapiens, Rattus norvegicus, Mus musculus, Oryctolagus cuniculus, Hydrochoerus hydrochaeris, no activity in aves, Sus scrofa, Escherichia coli, Brevundimonas diminuta, Flavobacterium sp., Pimelobacter simplex, Pseudomonas putida, Pseudomonas putida JS444, Purpureocillium lilacinum, Purpureocillium lilacinum BP303, Saccharolobus solfataricus, Saccharolobus solfataricus MT-4 / DSM 5833, Brevundimonas diminuta VKM B-1297, Loligo vulgaris, Geobacillus stearothermophilus, Geobacillus stearothermophilus 10, Flavobacterium sp. ATCC 27551, Scyliorhinus canicula, Bos taurus, Flavobacterium sp. ATCC 27 551, Sulfolobus acidocaldarius, Rhodococcus erythropolis, Rhodococcus erythropolis AC-1514D, Rhodococcus ruber, Rhodococcus ruber AC-1513D, synthetic construct, Lucilia cuprina, Pseudomonas sp., Nocardia asteroides, Nocardia asteroides ATCC 19296, Pseudarthrobacter oxydans, Pseudarthrobacter oxydans ATCC 14358, Pseudarthrobacter oxydans ATCC 14359, Rhodococcus corynebacterioides, Rhodococcus corynebacterioides ATCC 14898, Streptomyces phaeochromogenes, Streptomyces phaeochromogenes CCRC 10811 [Mackness 1988, Reiner 1995, Aviram 1998, Gil 1993a, Hernandez 1993, Gan 1991, Smolen 1991, Huang 1994, Haagen 1992, Nishio 1997, Pond 1998, Tanaka-Kawai 1993, Furlong 1991, Mackness 1987, Mackness 1991, Lai 1994, Hassett 1991, Gil 1994, La Du 1993, Gil 1993b, Pellin 1990, Little 1989, Dumas 1990, Efremenko 2001, Cho 2002]
- further papers [Rodrigo 1997, Josse 2002, Rodrigo 1999, Benning 2000, Sorenson 1995, Kuo 1995, Serhatlioglu 2003, Ahmed 2003, Leviev 2001, Banzon 1995, Li 2001, Mulbry 2000, Kuo 1998, Brushia 2001, Herkenhoff 2004, Lei 2005, Bergmeier 2004, Costa 2005a, Liu 2004, Briseno-Roa 2006, Elias 2007, Juretic 2006, Walker 2007, Efremenko 2006, Rochu 2007a]
- further papers [Votchitseva 2006a, Sinan 2006b, Forrest 2006, Merone 2005, Yeung 2007, Blum 2006, Votchitseva 2006b, Huang 2006, Pasca 2010, Nguyen 2009, Popa 2009, Samra 2010, Hawwa 2009, Otto 2010, Gencer 2009, Renault 2010, Ekinci 2009, Fairchild 2011, Camuzcuoglu 2009b, Cole 2010, Harisa 2011, Valiyaveettil 2010, Valiyaveettil 2011a, Tsai 2010, Moghtaderi 2011]
- further papers [Hashemi 2011, Cayir 2010, Schofield 2010, Bayrak 2011, Duygu 2011, Kockar 2010, Sayin 2012, Arslan 2012, Lu 2010, Valiyaveettil 2011b, Trovaslet-Leroy 2011, Porzio 2013, Mandrich 2010, Erzengin 2012, Erzengin 2014, Sirotkina 2014, Jeong 2014, Dedeoglu 2014, Kartkaya 2013, Kim 2014, Kirbas 2013, Kirbas 2014, Kati 2014, Ben-David 2012, Olama 2013]
- further papers [Tekin Koruk 2012, Chambers 2015, Kul 2017, Mabbitt 2016, Restaino 2018, Ashani 2016, Zsiros 2016, Arulkumar 2017, Bizon 2018, Kahveci 2015, Cebi 2015, Zargari 2016, Perla-Kajan 2018, Santillan 2016a, Korkmaz 2016, Korkmaz 2015, Santillan 2016b]
- ATCC 27551; Flavobacterium sp. [Dave 1993]
- Holstein cows and Japanese Blacks; Bos taurus [Miyamoto 2005]
- PON1 expressed in CHO cells; Homo sapiens [Deakin 2002]
- PON1 type Q; Homo sapiens [Ahmed 2002, Doorn 1999]
- Sulfolobus solfataricus; Saccharolobus solfataricus [Remy 2016]
- badger; Meles taxus [Mackness 1987]
- children with autism, isoform PON1; Homo sapiens [Pasca 2006]
- chimeric mammalian dubbed G3C9-8His, obtained using directed evolution via gene shuffling of human, rabbit, rat and mouse genes; synthetic construct [Renault 2010]
- female; Felis catus [Mackness 1987]
- gene PON1, two naturally occuring allelic variant isozymes L55R192 PON1 and L55Q192 PON1; Homo sapiens [Soukharev 2004]
- gene opd; Escherichia coli, Pseudomonas putida, Pseudomonas putida KT 2442 [Cho 2006, Walker 2002]
- gene opd, wild-type and variant 22A11; Escherichia coli K-12, Escherichia coli K-12 XL1-Blue [Cho 2006]
- healthy and Helicobacter pylori infected individuals; Homo sapiens [Aslan 2008]
- hyperlipoproteinemia type IIa and IIb patients; Homo sapiens [Muacevic-Katanec 2007]
- i.e. Amycolatopsis sp.; Streptomyces griseus, Streptomyces griseus ATCC 39116 [Santillan 2016a, Santillan 2016b]
- individuals of both sexes and different age, overview; Homo sapiens [Saruhan 2007]
- isoform PON1; Homo sapiens [Gonzalo 1998, Kiderlen 2005, Costa 2005b]
- isoform hPON1; Homo sapiens [Sinan 2006a]

References:
[Mackness 1988] Mackness, M.I.; Walker, C.H. Multiple forms of sheep serum A-esterase activity associated with the high-density lipoprotein (1988), Biochem. J., 250, 539-545.
[Gonzalo 1998] Gonzalo, M.C.; Gil, F.; Hernandez, A.F.; Rodrigo, L.; Villanueva, E.; Pla, A. Human liver paraoxonase (PON1): subcellular distribution and characterization (1998), J. Biochem. Mol. Toxicol., 12, 61-69.
[Reiner 1995] Reiner, E.; Simeon-Rudolf, V.; Skrinjaric-Spoljar, M. Catalytic properties and distribution profiles of paraoxonase and cholinesterase phenotypes in human sera (1995), Toxicol. Lett., 82/83, 447-452.
[Aviram 1998] Aviram, M.; Rosenblatt, M.; Bisgaier, C.L.; Newton, R.S.; Primo-Parmo, S.L.; La Du, B.N. Paraoxonase inhibits high-density lipoprotein oxidation and preserves its functions. A possible peroxidative role for paraoxonase (1998), J. Clin. Invest., 101, 1581-1590.
[Gil 1993a] Gil, F.; Pla, A.; Gonzalvo, M.C.; Hernandez, A.F.; Villanueva, E. Rat liver paraoxonase: subcellular distribution and characterization (1993), Chem. Biol. Interact., 87, 149-154.
[Hernandez 1993] Hernandez, A.F.; Pla, A.; Valenzuela, A.; Gil, F.; Villanueva, E. Characterization of paraoxonase activity in pericardial fluid: usefulness as a marker of coronary disease (1993), Chem. Biol. Interact., 87, 173-177.
[Gan 1991] Gan, K.N.; Smolen, A.; Eckerson, H.W.; La Du, B.N. Purification of human serum paraoxonase/arylesterase. Evidence for one esterase catalyzing both activities (1991), Drug Metab. Dispos., 19, 100-106.
[Smolen 1991] Smolen, A.; Eckerson, H.W.; Gan, K.N.; Hailat, N.; La Du, B.N. Characteristics of the genetically determined allozymic forms of human serum paraoxonase/arylesterase (1991), Drug Metab. Dispos., 19, 107-112.
[Huang 1994] Huang, Y.S.; Woods, L.; Sultatos, L.G. Solubilization and purification of A-esterase from mouse hepatic microsomes (1994), Biochem. Pharmacol., 48, 1273-1280.
[Haagen 1992] Haagen, L.; Brock, A. A new automated method for phenotyping arylesterase (EC 3.1.1.2) based upon inhibition of enzymatic hydrolysis of 4-nitrophenyl acetate by phenyl acetate (1992), Eur. J. Clin. Chem. Clin. Biochem., 30, 391-395.
[Nishio 1997] Nishio, E.; Watanabe, Y. Cigarette smoke extract inhibits plasma paraoxonase activity by modification of the enzyme s free thiols (1997), Biochem. Biophys. Res. Commun., 236, 289-293.
[Pond 1998] Pond, A.L.; Chambers, H.W.; Coyne, C.P.; Chamers, J.E. Purification of two rat hepatic proteins with A-esterase activity toward chlorpyrifos-oxon and paraoxon (1998), J. Pharmacol. Exp. Ther., 286, 1404-1411.
[Tanaka-Kawai 1993] Tanaka-Kawai, H.; Yomoda, S. Molecular weight and substrate characteristics of human serum arylesterase following purification by immuno-affinity chromatography (1993), Clin. Chim. Acta, 215, 127-138.
[Furlong 1991] Furlong, C.E.; Richter, R.J.; Chapline, C.; Crabb, J.W. Purification of rabbit and human serum paraoxonase (1991), Biochemistry, 30, 10133-10140.
[Mackness 1987] Mackness, M.I.; Thompson, H.M.; Hardy, A.R.; Walker, C.H. Distinction between A-esterases and arylesterases. Implications for esterase classification (1987), Biochem. J., 245, 293-296.
[Dave 1993] Dave, K.I.; Miller, C.E.; Wild, J.R. Characterization of organophosphorus hydrolases and the genetic manipulation of the phosphotriesterase from Pseudomonas diminuta (1993), Chem. Biol. Interact., 87, 55-68.
[Mackness 1991] Mackness, M.I.; Arrol, S.; Durrington, P.N. Substrate specificity of human serum paraoxonase (1991), Biochem. Soc. Trans., 19, 304S.
[Lai 1994] Lai, K.; Dave, K.I.; Wild, J.R. Bimetallic binding motifs in organophosphorus hydrolase are important for catalysis and structural organization (1994), J. Biol. Chem., 269, 16579-16584.
[Hassett 1991] Hassett, C.; Richter, R.J.; Humbert, R.; Chapline, C.; Crabb, J.W.; Omiecinski, C.J.; Furlong, C.E. Characterization of cDNA clones encoding rabbit and human serum paraoxonase: the mature protein retains its signal sequence (1991), Biochemistry, 30, 10141-10149.
[Gil 1994] Gil, F.; Gonzalvo, M.C.; Hernandez, A.F.; Villanueva, E.; Antonio, P. Differences in the kinetic properties, effect of calcium and sensitivity to inhibitors of paraoxon hydrolase activity in rat plasma and microsomal fraction from rat liver (1994), Biochem. Pharmacol., 48, 1559-1568.
[La Du 1993] La Du, B.N.; Adkins, S.; Kuo, C.L.; Lipsig, D. Studies on human serum paraoxonase/arylesterase (1993), Chem. Biol. Interact., 87, 25-34.
[Gil 1993b] Gil, F.; Pla, A.; Gonzalco, M.C.; Hernandez, A.F.; Villanueva, E. Partial purification of paraoxonase from rat liver (1993), Chem. Biol. Interact., 87, 69-75.
[Pellin 1990] Pellin, M.C.; Moretto, A.; Lotti, M.; Vilanova, E. Distribution and some biochemical properties of rat paraoxonase activity (1990), Neurotoxicol. Teratol., 12, 611-614.
[Little 1989] Little, J.S.; Broomfield, C.A.; Fox-Talbot, M.K.; Boucher, L.J.; MacIver, B.; Lenz, D.E. Partial characterization of an enzyme that hydrolyzes sarin, soman, tabun, and diisopropyl phosphorofluoridate (DFP) (1989), Biochem. Pharmacol., 38, 23-29.
[Dumas 1990] Dumas, D.P.; Durst, H.D.; Landis, W.G.; Raushel, F.M.; Wild, J.R. Inactivation of organophosphorus nerve agents by the phosphotriesterase from Pseudomonas diminuta (1990), Arch. Biochem. Biophys., 277, 155-159.
[Efremenko 2001] Efremenko, E.N.; Sergeeva, V.S. Organophosphate hydrolase - an enzyme catalyzing degradation of phosphorus-containing toxins and pesticides (2001), Russ. Chem. Bull. (Translation of Izvestiya Akademii Nauk, Seriya Khimicheskaya), 50, 1826-1832.
[Cho 2002] Cho, C.M.H.; Mulchandani, A.; Chen, W. Bacterial cell surface display of organophosphorus hydrolase for selective screening of improved hydrolysis of organophosphate nerve agents (2002), Appl. Environ. Microbiol., 68, 2026-2030.
[Rodrigo 1997] Rodrigo, L.; Gil, F.; Hernandez, A.F.; Marina, A.; Vazquez, J.; Pla, A. Purification and characterization of paraoxon hydrolase from rat liver (1997), Biochem. J., 321, 595-601.
[Josse 2002] Josse, D.; Ebel, C.; Stroebel, D.; Fontaine, A.; Borges, F.; Echalier, A.; Baud, D.; Renault, F.; le Maire, M.; Chabrieres, E.; Masson, P. Oligomeric states of the detergent-solubilized human serum paraoxonase (PON1) (2002), J. Biol. Chem., 277, 33386-33397.
[Rodrigo 1999] Rodrigo, L.; Gil, F.; Hernandez, A.F.; Pla, A. Identification of two rat liver proteins with paraoxonase activity: biochemical evidence for the identity of paraoxonase and arylesterase (1999), Chem. Biol. Interact., 119-120, 263-275.
[Deakin 2002] Deakin, S.; Leviev, I.; Gomaraschi, M.; Calabresi, L.; Franceschini, G.; James, R.W. Enzymatically active paraoxonase-1 is located at the external membrane of producing cells and released by a high affinity, saturable, desorption mechanism (2002), J. Biol. Chem., 277, 4301-4308.
[Benning 2000] Benning, M.M.; Hong, S.B.; Raushel, F.M.; Holden, H.M. The binding of substrate analogs to phosphotriesterase (2000), J. Biol. Chem., 275, 30556-30560.
[Sorenson 1995] Sorenson, R.C.; Primo-Parmo, S.L.; Kuo, C.L.; Adkins, S.; Lockridge, O.; La Du, B.N. Reconsideration of the catalytic center and mechanism of mammalian paraoxonase/arylesterase (1995), Proc. Natl. Acad. Sci. USA, 92, 7187-7191.
[Kuo 1995] Kuo, C.L.; La Du, B.N. Comparison of purified human and rabbit serum paraoxonases (1995), Drug Metab. Dispos., 23, 935-944.
[Serhatlioglu 2003] Serhatlioglu, S.; Gursu, M.F.; Gulcu, F.; Canatan, H.; Godekmerdan, A. Levels of paraoxonase and arylesterase activities and malondialdehyde in workers exposed to ionizing radiation (2003), Cell Biochem. Funct., 21, 371-375.
[Ahmed 2003] Ahmed, Z.; Babaei, S.; Maguire, G.F.; Draganov, D.; Kuksis, A.; La Du, B.N.; Connelly, P.W. Paraoxonase-1 reduces monocyte chemotaxis and adhesion to endothelial cells due to oxidation of palmitoyl, linoleoyl glycerophosphorylcholine (2003), Cardiovasc. Res., 57, 225-231.
[Ahmed 2002] Ahmed, Z.; Ravandi, A.; Maguire, G.F.; Emili, A.; Draganov, D.; La Du, B.N.; Kuksis, A.; Connelly, P.W. Multiple substrates for paraoxonase-1 during oxidation of phosphatidylcholine by peroxynitrite (2002), Biochem. Biophys. Res. Commun., 290, 391-396.
[Leviev 2001] Leviev, I.; Deakin, S.; James, R.W. Decreased stability of the M54 isoform of paraoxonase as a contributory factor to variations in human serum paraoxonase concentrations (2001), J. Lipid Res., 42, 528-535.
[Banzon 1995] Banzon, J.A.; Kuo, J.M.; Miles, B.W.; Fischer, D.R.; Stang, P.J.; Raushel, F.M. Mechanism-based inactivation of phosphotriesterase by reaction of a critical histidine with a ketene intermediate (1995), Biochemistry, 34, 743-749.
[Doorn 1999] Doorn, J.A.; Sorenson, R.C.; Billecke, S.S.; Hsu, C.; La Du, B.N. Evidence that several conserved histidine residues are required for hydrolytic activity of human paraoxonase/arylesterase (1999), Chem. Biol. Interact., 119-120, 235-241.
[Li 2001] Li, W.S.; Lum, K.T.; Chen-Goodspeed, M.; Sogorb, M.A.; Raushel, F.M. Stereoselective detoxification of chiral sarin and soman analogues by phosphotriesterase (2001), Bioorg. Med. Chem., 9, 2083-2091.
[Mulbry 2000] Mulbry, W. Characterization of a novel organophosphorus hydrolase from Nocardiodes simplex NRRL B-24074 (2000), Microbiol. Res., 154, 285-288.
[Kuo 1998] Kuo, C.L.; La Du, B.N. Calcium binding by human and rabbit serum paraoxonases. Structural stability and enzymic activity (1998), Drug Metab. Dispos., 26, 653-660.
[Brushia 2001] Brushia, R.J.; Forte, T.M.; Oda, M.N.; La Du, B.N.; Bielicki, J.K. Baculovirus-mediated expression and purification of human serum paraoxonase 1A (2001), J. Lipid Res., 42, 951-958.
[Soukharev 2004] Soukharev, S.; Hammond, D.J. A fluorogenic substrate for detection of organophosphatase activity (2004), Anal. Biochem., 327, 140-148.
[Herkenhoff 2004] Herkenhoff, S.; Szinicz, L.; Rastogi, V.K.; Cheng, T.C.; DeFrank, J.J.; Worek, F. Effect of organophosphorus hydrolysing enzymes on obidoxime-induced reactivation of organophosphate-inhibited human acetylcholinesterase (2004), Arch. Toxicol., 78, 338-343.
[Sinan 2006a] Sinan, S.; Kockar, F.; Gencer, N.; Yildirim, H.; Arslan, O. Amphenicol and macrolide derived antibiotics inhibit paraoxonase enzyme activity in human serum and human hepatoma cells (HepG2) in vitro (2006), Biochemistry (Moscow), 71, 46-50.
[Lei 2005] Lei, Y.; Mulchandani, A.; Chen, W. Improved degradation of organophosphorus nerve agents and p-nitrophenol by Pseudomonas putida JS444 with surface-expressed organophosphorus hydrolase (2005), Biotechnol. Prog., 21, 678-681.
[Bergmeier 2004] Bergmeier, C.; Siekmeier, R.; Gross, W. Distribution spectrum of paraoxonase activity in HDL fractions (2004), Clin. Chem., 50, 2309-2315.
[Costa 2005a] Costa, L.G.; Cole, T.B.; Vitalone, A.; Furlong, C.E. Measurement of paraoxonase (PON1) status as a potential biomarker of susceptibility to organophosphate toxicity (2005), Clin. Chim. Acta, 352, 37-47.
[Liu 2004] Liu, Y.H.; Liu, Y.; Chen, Z.S.; Lian, J.; Huang, X.; Chung, Y.C. Purification and characterization of a novel organophosphorus pesticide hydrolase from Penicillium lilacinum BP303 (2004), Enzyme Microb. Technol., 34, 297-303.
[Briseno-Roa 2006] Briseno-Roa, L.; Hill, J.; Notman, S.; Sellers, D.; Smith, A.P.; Timperley, C.M.; Wetherell, J.; Williams, N.H.; Williams, G.R.; Fersht, A.R.; Griffiths, A.D. Analogues with fluorescent leaving groups for screening and selection of enzymes that efficiently hydrolyze organophosphorus nerve agents (2006), J. Med. Chem., 49, 246-255.
[Miyamoto 2005] Miyamoto, T.; Takahashi, Y.; Oohashi, T.; Sato, K.; Oikawa, S. Bovine paraoxonase 1 activities in serum and distribution in lipoproteins (2005), J. Vet. Med. Sci., 67, 243-248.
[Cho 2006] Cho, C.M.H.; Mulchandani, A.; Chen, W. Functional analysis of organophosphorus hydrolase variants with high degradation activity towards organophosphate pesticides (2006), Protein Eng. Des. Sel., 19, 99-105.
[Kiderlen 2005] Kiderlen, D.; Eyer, P.; Worek, F. Formation and disposition of diethylphosphoryl-obidoxime, a potent anticholinesterase that is hydrolyzed by human paraoxonase (PON1) (2005), Biochem. Pharmacol., 69, 1853-1867.
[Costa 2005b] Costa, L.G.; Vitalone, A.; Cole, T.B.; Furlong, C.E. Modulation of paraoxonase (PON1) activity (2005), Biochem. Pharmacol., 69, 541-550.
[Pasca 2006] Pasca, S.P.; Nemes, B.; Vlase, L.; Gagyi, C.E.; Dronca, E.; Miu, A.C.; Dronca, M. High levels of homocysteine and low serum paraoxonase 1 arylesterase activity in children with autism (2006), Life Sci., 78, 2244-2248.
[Elias 2007] Elias, M.; Dupuy, J.; Merone, L.; Lecomte, C.; Rossi, M.; Masson, P.; Manco, G.; Chabriere, E. Crystallization and preliminary X-ray diffraction analysis of the hyperthermophilic Sulfolobus solfataricus phosphotriesterase (2007), Acta Crystallogr. Sect. F, 63, 553-555.
[Juretic 2006] Juretic, D.; Motejlkova, A.; Kunovi?, B.; Reki?, B.; Flegar-Mestri?, Z.; Vuji?, L.; Mesi?, R.; Lukac-Bajalo, J.; Simeon-Rudolf, V. Paraoxonase/arylesterase in serum of patients with type II diabetes mellitus (2006), Acta Pharm., 56, 59-68.
[Walker 2007] Walker, J.P.; Kimble, K.W.; Asher, S.A. Photonic crystal sensor for organophosphate nerve agents utilizing the organophosphorus hydrolase enzyme (2007), Anal. Bioanal. Chem., 389, 2115-2124.
[Saruhan 2007] Saruhan, E.; Olgun, A.; Oztuerk, K.; Akman, S.; Erbil, M.K. Age-related paraoxonase activity changes in Turkish population (2007), Ann. N. Y. Acad. Sci., 1100, 218-222.
[Efremenko 2006] Efremenko, E.; Votchitseva, Y.; Plieva, F.; Galaev, I.; Mattiasson, B. Purification of His6-organophosphate hydrolase using monolithic supermacroporous polyacrylamide cryogels developed for immobilized metal affinity chromatography (2006), Appl. Microbiol. Biotechnol., 70, 558-563.
[Muacevic-Katanec 2007] Muacevic-Katanec, D.; Bradamante, V.; Poljicanin, T.; Reiner, Z.; Babic, Z.; Simeon-Rudolf, V.; Katanec, D. Clinical study on the effect of simvastatin on paraoxonase activity (2007), Arzneimittelforschung, 57, 647-653.
[Aslan 2008] Aslan, M.; Nazligul, Y.; Horoz, M.; Bolukbas, C.; Bolukbas, F.F.; Gur, M.; Celik, H.; Erel, O. Serum paraoxonase-1 activity in Helicobacter pylori infected subjects (2008), Atherosclerosis, 196, 270-274.
[Rochu 2007a] Rochu, D.; Chabriere, E.; Renault, F.; Elias, M.; Clery-Barraud, C.; Masson, P. Stabilization of the active form(s) of human paraoxonase by human phosphate-binding protein (2007), Biochem. Soc. Trans., 35, 1616-1620.
[Votchitseva 2006a] Votchitseva, Y.A.; Efremenko, E.N.; Aliev, T.K.; Varfolomeyev, S.D. Properties of hexahistidine-tagged organophosphate hydrolase (2006), Biochemistry (Moscow), 71, 167-172.
[Sinan 2006b] Sinan, S.; Kockar, F.; Arslan, O. Novel purification strategy for human PON1 and inhibition of the activity by cephalosporin and aminoglikozide derived antibiotics (2006), Biochimie, 88, 565-574.
[Walker 2002] Walker, A.W.; Keasling, J.D. Metabolic engineering of Pseudomonas putida for the utilization of parathion as a carbon and energy source. (2002), Biotechnol. Bioeng., 78, 715-721.
[Forrest 2006] Forrest, S.R.; Elmore, B.B.; Palmer, J.D. Activity and lifetime of organophosphorous hydrolase (OPH) immobilized using layer-by-layer nano self-assembly on silicon microchannels (2006), Catal. Today, 120, 30-34.
[Merone 2005] Merone, L.; Mandrich, L.; Rossi, M.; Manco, G. A thermostable phosphotriesterase from the archaeon Sulfolobus solfataricus: cloning, overexpression and properties (2005), Extremophiles, 9, 297-305.
[Yeung 2007] Yeung, D.T.; Smith, J.R.; Sweeney, R.E.; Lenz, D.E.; Cerasoli, D.M. Direct detection of stereospecific soman hydrolysis by wild-type human serum paraoxonase (2007), FEBS J., 274, 1183-1191.
[Blum 2006] Blum, M.M.; Loehr, F.; Richardt, A.; Rueterjans, H.; Chen, J.C. Binding of a designed substrate analogue to diisopropyl fluorophosphatase: implications for the phosphotriesterase mechanism (2006), J. Am. Chem. Soc., 128, 12750-12757.
[Votchitseva 2006b] Votchitseva, Y.A.; Efremenko, E.N.; Varfolomeyev, S.D. Insertion of an unnatural amino acid into the protein structure: preparation and properties of 3-fluorotyrosine-containing organophosphate hydrolase (2006), Russ. Chem. Bull., 55, 369-374.
[Huang 2006] Huang, L.F.; Su, B.; Jao, S.C.; Liu, K.T.; Li, W.S. Aminopeptidase P mediated detoxification of organophosphonate analogues of sarin: mechanistic and stereochemical study at the phosphorus atom of the substrate (2006), Chembiochem, 7, 506-514.
[Pasca 2010] Pasca, S.P.; Dronca, E.; Nemes, B.; Kaucsar, T.; Endreffy, E.; Iftene, F.; Benga, I.; Cornean, R.; Dronca, M. Paraoxonase 1 activities and polymorphisms in autism spectrum disorders (2010), J. Cell. Mol. Med., 14, 600-607.
[Nguyen 2009] Nguyen, S.D.; Hung, N.D.; Cheon-Ho, P.; Ree, K.M.; Dai-Eun, S. Oxidative inactivation of lactonase activity of purified human paraoxonase 1 (PON1) (2009), Biochim. Biophys. Acta, 1790, 155-160.
[Popa 2009] Popa, C.; van Tits, L.J.; Barrera, P.; Lemmers, H.L.; van den Hoogen, F.H.; van Riel, P.L.; Radstake, T.R.; Netea, M.G.; Roest, M.; Stalenhoef, A.F. Anti-inflammatory therapy with tumour necrosis factor alpha inhibitors improves high-density lipoprotein cholesterol antioxidative capacity in rheumatoid arthritis patients (2009), Ann. Rheum. Dis., 68, 868-872.
[Samra 2010] Samra, Z.Q.; Shabir, S.; Rehmat, Z.; Zaman, M.; Nazir, A.; Dar, N.; Athar, M.A. Synthesis of cholesterol-conjugated magnetic nanoparticles for purification of human paraoxonase 1 (2010), Appl. Biochem. Biotechnol., 162, 671-686.
[Hawwa 2009] Hawwa, R.; Aikens, J.; Turner, R.J.; Santarsiero, B.D.; Mesecar, A.D. Structural basis for thermostability revealed through the identification and characterization of a highly thermostable phosphotriesterase-like lactonase from Geobacillus stearothermophilus (2009), Arch. Biochem. Biophys., 488, 109-120.
[Otto 2010] Otto, T.C.; Kasten, S.A.; Kovaleva, E.; Liu, Z.; Buchman, G.; Tolosa, M.; Davis, D.; Smith, J.R.; Balcerzak, R.; Lenz, D.E.; Cerasoli, D.M. Purification and characterization of functional human paraoxonase-1 expressed in Trichoplusia ni larvae (2010), Chem. Biol. Interact., 187, 388-392.
[Gencer 2009] Gencer, N.; Arslan, O. Purification human PON1Q192 and PON1R192 isoenzymes by hydrophobic interaction chromatography and investigation of the inhibition by metals (2009), J. Chromatogr. B, 877, 134-140.
[Renault 2010] Renault, F.; Carus, T.; Clery-Barraud, C.; Elias, M.; Chabriere, E.; Masson, P.; Rochu, D. Integrative analytical approach by capillary electrophoresis and kinetics under high pressure optimized for deciphering intrinsic and extrinsic cofactors that modulate activity and stability of human paraoxonase (PON1) (2010), J. Chromatogr. B, 878, 1346-1355.
[Ekinci 2009] Ekinci, D.; Beydemir, S. Effect of some analgesics on paraoxonase-1 purified from human serum (2009), J. Enzyme Inhib. Med. Chem., 24, 1034-1039.
[Fairchild 2011] Fairchild, S.Z.; Peterson, M.W.; Hamza, A.; Zhan, C.G.; Cerasoli, D.M.; Chang, W.E. Computational characterization of how the VX nerve agent binds human serum paraoxonase 1 (2011), J. Mol. Model., 17, 97-109.
[Camuzcuoglu 2009b] Camuzcuoglu, H.; Toy, H.; Cakir, H.; Celik, H.; Erel, O. Decreased paraoxonase and arylesterase activities in the pathogenesis of future atherosclerotic heart disease in women with gestational diabetes mellitus (2009), J. Womens Health (Larchmt), 18, 1435-1439.
[Cole 2010] Cole, T.B.; Jansen, K.; Park, S.; Li, W.F.; Furlong, C.E.; Costa, L.G. The toxicity of mixtures of specific organophosphate compounds is modulated by paraoxonase 1 status (2010), Adv. Exp. Med. Biol., 660, 47-60.
[Harisa 2011] Harisa, G. L-arginine ameliorates arylesterase/paraoxonase activity of paraoxonase-1 in hypercholesterolemic rats (2011), Asian J. Biochem., 6, 263-272.
[Valiyaveettil 2010] Valiyaveettil, M.; Alamneh, Y.; Biggemann, L.; Soojhawon, I.; Doctor, B.P.; Nambiar, M.P. Efficient hydrolysis of the chemical warfare nerve agent tabun by recombinant and purified human and rabbit serum paraoxonase 1 (2010), Biochem. Biophys. Res. Commun., 403, 97-102.
[Valiyaveettil 2011a] Valiyaveettil, M.; Alamneh, Y.; Rezk, P.; Biggemann, L.; Perkins, M.W.; Sciuto, A.M.; Doctor, B.P.; Nambiar, M.P. Protective efficacy of catalytic bioscavenger, paraoxonase 1 against sarin and soman exposure in guinea pigs (2011), Biochem. Pharmacol., 81, 800-809.
[Tsai 2010] Tsai, P.C.; Bigley, A.; Li, Y.; Ghanem, E.; Cadieux, C.L.; Kasten, S.A.; Reeves, T.E.; Cerasoli, D.M.; Raushel, F.M. Stereoselective hydrolysis of organophosphate nerve agents by the bacterial phosphotriesterase (2010), Biochemistry, 49, 7978-7987.
[Moghtaderi 2011] Moghtaderi, A.; Hashemi, M.; Dabiri, S.; Moazeni-Roodi, A.; Hosseini, M. Serum paraoxonase and arylesterase activities in patients with lacunar infarction: a case control study (2011), Clin. Biochem., 44, 288-292.
[Hashemi 2011] Hashemi, M.; Kordi-Tamandani, D.M.; Sharifi, N.; Moazeni-Roodi, A.; Kaykhaei, M.A.; Narouie, B.; Torkmanzehi, A. Serum paraoxonase and arylesterase activities in metabolic syndrome in Zahedan, southeast Iran (2011), Eur. J. Endocrinol., 164, 219-222.
[Cayir 2010] Cayir, K.; Bilici, M.; Tekin, S.; Kara, F.; Turkyilmaz, A.; Yildirim, A. Serum paraoxonase and arylesterase activities in esophageal cancer: A controlled study (2010), Eur. J. Gen. Med., 7, 398-403.
[Schofield 2010] Schofield, D.A.; Dinovo, A.A. Generation of a mutagenized organophosphorus hydrolase for the biodegradation of the organophosphate pesticides malathion and demeton-S (2010), J. Appl. Microbiol., 109, 548-557.
[Bayrak 2011] Bayrak, A.; Bayrak, T.; Demirpence, E.; Kilinc, K. Differential hydrolysis of homocysteine thiolactone by purified human serum (192)Q and (192)R PON1 isoenzymes (2011), J. Chromatogr. B, 879, 49-55.
[Duygu 2011] Duygu, F.; Tekin Koruk, S.; Aksoy, N. Serum paraoxonase and arylesterase activities in various forms of hepatitis B virus infection (2011), J. Clin. Lab. Anal., 25, 311-316.
[Kockar 2010] Kockar, F.; Sinan, S.; Yildirim, H.; Arslan, O. Differential effects of some antibiotics on paraoxonase enzyme activity on human hepatoma cells (HepG2) in vitro (2010), J. Enzyme Inhib. Med. Chem., 25, 715-719.
[Sayin 2012] Sayin, D.; Cakir, D.T.; Gencer, N.; Arslan, O. Effects of some metals on paraoxonase activity from shark Scyliorhinus canicula (2012), J. Enzyme Inhib. Med. Chem., 27, 595-598.
[Arslan 2012] Arslan, M.; Gencer, N.; Arslan, O.; Guler, O.O. In vitro efficacy of some cattle drugs on bovine serum paraoxonase 1 (PON1) activity (2012), J. Enzyme Inhib. Med. Chem., 27, 72272-9.
[Lu 2010] Lu, H.; Wheeldon, I.; Banta, S. Catalytic biomaterials: Engineering organophosphate hydrolase to form self-assembling enzymatic hydrogels (2010), Protein Eng. Des. Sel., 23, 559-566.
[Valiyaveettil 2011b] Valiyaveettil, M.; Alamneh, Y.; Biggemann, L.; Soojhawon, I.; Farag, H.A.; Agrawal, P.; Doctor, B.P.; Nambiar, M.P. In vitro efficacy of paraoxonase 1 from multiple sources against various organophosphates (2011), Toxicol. In Vitro, 25, 905-913.
[Trovaslet-Leroy 2011] Trovaslet-Leroy, M.; Musilova, L.; Renault, F.; Brazzolotto, X.; Misik, J.; Novotny, L.; Froment, M.T.; Gillon, E.; Loiodice, M.; Verdier, L.; Masson, P.; Rochu, D.; Jun, D.; Nachon, F. Organophosphate hydrolases as catalytic bioscavengers of organophosphorus nerve agents (2011), Toxicol. Lett., 206, 14-23.
[Porzio 2013] Porzio, E.; Di, Gennaro, S.; Palma, A.; Manco, G. Mn2+ modulates the kinetic properties of an archaeal member of the PLL family (2013), Chem. Biol. Interact., 203, 251-256.
[Mandrich 2010] Mandrich, L.; Merone, L.; Manco, G. Hyperthermophilic phosphotriesterases/lactonases for the environment and human health (2010), Environ. Technol., 31, 1115-1127.
[Erzengin 2012] Erzengin, M.; Basaran, I.; Cakir, U.; Aybey, A.; Sinan, S. In vitro inhibition effect of some dihydroxy coumarin compounds on purified human serum paraoxonase 1 (PON1) (2012), Appl. Biochem. Biotechnol., 168, 1540-1548.
[Erzengin 2014] Erzengin, M.; Demir, D.; Arslan, M.; Sinan, S. Purification and characterization of paraoxonase 1 (PON1) from Swiss Black, Holstein, and Montofon bovines (2014), Appl. Biochem. Biotechnol., 173, 1597-1606.
[Sirotkina 2014] Sirotkina, M.; Efremenko, E.N. Rhodococcus lactonase with organophosphate hydrolase (OPH) activity and His6-tagged OPH with lactonase activity: evolutionary proximity of the enzymes and new possibilities in their application (2014), Appl. Microbiol. Biotechnol., 98, 2647-2656.
[Jeong 2014] Jeong, Y.S.; Choi, J.M.; Kyeong, H.H.; Choi, J.Y.; Kim, E.J.; Kim, H.S. Rational design of organophosphorus hydrolase with high catalytic efficiency for detoxifying a V-type nerve agent (2014), Biochem. Biophys. Res. Commun., 449, 263-267.
[Dedeoglu 2014] Dedeoglu, N.; Arslan, M.; Erzengin, M. Purification of Holstein bull semen paraoxonase 1 (PON1) by hydrophobic interaction chromatography and investigation of its inhibition kinetics by heavy metals (2014), Biol. Trace Elem. Res., 158, 29-35.
[Kartkaya 2013] Kartkaya, K.; Oglakci, A.; sentuerk, H.; Bayramoglu, G.; Canbek, M.; Kanbak, G. Investigation of the possible protective role of gallic acid on paraoxanase and arylesterase activities in livers of rats with acute alcohol intoxication (2013), Cell Biochem. Funct., 31, 208-213.
[Kim 2014] Kim, M.; Gkikas, M.; Huang, A.; Kang, J.W.; Suthiwangcharoen, N.; Nagarajan, R.; Olsen, B.D. Enhanced activity and stability of organophosphorus hydrolase via interaction with an amphiphilic polymer (2014), Chem. Commun. (Camb. ), 50, 5345-5348.
[Kirbas 2013] Kirbas, A.; Kirbas, S.; Anlar, O.; Efe, H.; Yilmaz, A. Serum paraoxonase and arylesterase activity and oxidative status in patients with multiple sclerosis (2013), J. Clin. Neurosci., 20, 1106-1109.
[Kirbas 2014] Kirbas, A.; Kirbas, S.; Cure, M.C.; Tufekci, A. Paraoxonase and arylesterase activity and total oxidative/anti-oxidative status in patients with idiopathic Parkinson's disease (2014), J. Clin. Neurosci., 21, 451-455.
[Kati 2014] Kati, C.; Karadas, S.; Aslan, M.; Gonullu, H.; Duran, L.; Demir, H. Serum paraoxonase and arylesterase activities and oxidative stress levels in patients with SSRI intoxication (2014), J. Membr. Biol., 247, 17-21.
[Ben-David 2012] Ben-David, M.; Elias, M.; Filippi, J.J.; Dunach, E.; Silman, I.; Sussman, J.L.; Tawfik, D.S. Catalytic versatility and backups in enzyme active sites: the case of serum paraoxonase 1 (2012), J. Mol. Biol., 418, 181-196.
[Olama 2013] Olama, S.M.; Elarman, M.M. Evaluation of paraoxonase and arylesterase activities in Egyptian patients with ankylosing spondylitis (2013), Rheumatol. Int., 33, 1487-1494.
[Tekin Koruk 2012] Tekin Koruk, S.; Aksoy, N.; Hamidanoglu, M.; Karsen, H.; Unlu, S.; Bilinc, H. The activity of paraoxonase and arylesterase in patients with osteomyelitis (2012), Scand. J. Clin. Lab. Invest., 72, 513-517.
[Chambers 2015] Chambers, J.E.; Chambers, H.W.; Meek, E.C.; Funck, K.E.; Bhavaraju, M.H.; Gwaltney, S.R.; Pringle, R.B. Novel nucleophiles enhance the human serum paraoxonase 1 (PON1)-mediated detoxication of organophosphates (2015), Toxicol. Sci., 143, 46-53.
[Kul 2017] Kul, A.; Uzkeser, H.; Ozturk, N. Paraoxonase and arylesterase levels in Behcets disease and their relations with the disease activity (2017), Biochem. Genet., 55, 335-344 .
[Mabbitt 2016] Mabbitt, P.D.; Correy, G.J.; Meirelles, T.; Fraser, N.J.; Coote, M.L.; Jackson, C.J. Conformational disorganization within the active site of a recently evolved organophosphate hydrolase limits its catalytic efficiency (2016), Biochemistry, 55, 1408-1417 .
[Restaino 2018] Restaino, O.F.; Borzacchiello, M.G.; Scognamiglio, I.; Fedele, L.; Alfano, A.; Porzio, E.; Manco, G.; De Rosa, M.; Schiraldi, C. High yield production and purification of two recombinant thermostable phosphotriesterase-like lactonases from Sulfolobus acidocaldarius and Sulfolobus solfataricus useful as bioremediation tools and bioscavengers (2018), BMC Biotechnol., 18, 18 .
[Ashani 2016] Ashani, Y.; Leader, H.; Aggarwal, N.; Silman, I.; Worek, F.; Sussman, J.L.; Goldsmith, M. Invitro evaluation of the catalytic activity of paraoxonases and phosphotriesterases predicts the enzyme circulatory levels required for invivo protection against organophosphate intoxications (2016), Chem. Biol. Interact., 259, 252-256 .
[Zsiros 2016] Zsiros, N.; Koncsos, P.; Lorincz, H.; Seres, I.; Katko, M.; Szentpeteri, A.; Varga, V.E.; Fueloep, P.; Paragh, G.; Harangi, M. Paraoxonase-1 arylesterase activity is an independent predictor of myeloperoxidase levels in overweight patients with or without cardiovascular complications (2016), Clin. Biochem., 49, 862-867 .
[Arulkumar 2017] Arulkumar, M.; Vijayan, R.; Penislusshiyan, S.; Sathishkumar, P.; Angayarkanni, J.; Palvannan, T. Alteration of paraoxonase, arylesterase and lactonase activities in people around fluoride endemic area of Tamil Nadu, India (2017), Clin. Chim. Acta, 471, 206-215 .
[Bizon 2018] Bizon, A.; Milnerowicz, H. The effect of divalent metal chelators and cadmium on serum phosphotriesterase, lactonase and arylesterase activities of paraoxonase 1 (2018), Environ. Toxicol. Pharmacol., 58, 77-83 .
[Kahveci 2015] Kahveci, H.; Laloglu, F.; Kilic, O.; Ciftel, M.; Yildirim, A.; Orbak, Z.; Ertekin, V.; Laloglu, E. Serum paraoxonase and arylesterase values as antioxidants in healthy premature infants at fasting and posprandial times (2015), Eur. Rev. Med. Pharmacol. Sci., 19, 1761-1765 .
[Cebi 2015] Cebi, A.; Akgun, E.; Esen, R.; Demir, H.; Cifci, A. The activities of serum paraoxonase and arylesterase and lipid profile in acute myeloid leukemia preliminary results (2015), Eur. Rev. Med. Pharmacol. Sci., 19, 4590-4594 .
[Zargari 2016] Zargari, M.; Sharafeddin, F.; Mahrooz, A.; Alizadeh, A.; Masoumi, P. The common variant Q192R at the paraoxonase 1 (PON1) gene and its activity are responsible for a portion of the altered antioxidant status in type 2 diabetes (2016), Exp. Biol. Med., 241, 1489-1496 .
[Perla-Kajan 2018] Perla-Kajan, J.; Borowczyk, K.; Glowacki, R.; Nygard, O.; Jakubowski, H. Paraoxonase 1 Q192R genotype and activity affect homocysteine thiolactone levels in humans (2018), FASEB J., 32, 6019 .
[Santillan 2016a] Santillan, J.Y.; Dettorre, L.A.; Lewkowicz, E.S.; Iribarren, A.M. New and highly active microbial phosphotriesterase sources (2016), FEMS Microbiol. Lett., 363, fnw276.
[Korkmaz 2016] Korkmaz, H.; Tabur, S.; Ozkaya, M.; Oguz, E.; Elboga, U.; Aksoy, N.; Akarsu, E. Paraoxonase and arylesterase levels in autoimmune thyroid diseases (2016), Redox Rep., 21, 227-231 .
[Korkmaz 2015] Korkmaz, H.; Tabur, S.; Oezkaya, M.; Aksoy, N.; Yildiz, H.; Akarsu, E. Paraoxonase and arylesterase activities in patients with papillary thyroid cancer (2015), Scand. J. Clin. Lab. Invest., 75, 259-264 .
[Remy 2016] Remy, B.; Plener, L.; Poirier, L.; Elias, M.; Daude, D.; Chabriere, E. Harnessing hyperthermostable lactonase from Sulfolobus solfataricus for biotechnological applications (2016), Sci. Rep., 6, 37780 .
[Santillan 2016b] Santillan, J.Y.; Dettorre, L.A.; Lewkowicz, E.S.; Iribarren, A.M. New and highly active microbial phosphotriesterase sources (2016), FEMS Microbiol. Lett., 363, fnw276 .